clstn3 (ZFIN:ZDB-GENE-100921-73)
Organism: Danio rerio
Type: Gene Ontology causal activity model

Annotated activities:
- clstn3 acts causally upstream of or within homophilic cell-cell adhesion [direct assay: PMID 25463516]